MNXR122625: reaction in the MetaNetX namespace

Reaction: N-beta-D-glucosyl-(indol-3-yl)acetyl-L-aspartate + a non glucosylated D-glucose acceptor = a D-glucoside + (indol-3-yl)acetyl-L-aspartate
Not balanced or not checked.
Compounds:
- N-beta-D-glucosyl-(indol-3-yl)acetyl-L-aspartate (MNXM11872; metacycM:CPD-9568), C20H22N2O10, charge -2, SMILES O=C([O-])C[C@H](NC(=O)CC1=CN([C@@H]2O[C@H](CO)[C@@H](O)[C@H](O)[C@H]2O)C2=C1C=CC=C2)C(=O)[O-]
- a non glucosylated D-glucose acceptor (MNXM96067; metacycM:Non-Glucosylated-Glucose-Acceptors), H4O*, charge 0, SMILES [H]O[*]([H])([H])[H]
- a D-glucoside (MNXM731052; chebi:35436), C6H11O6*, charge 0, SMILES [*]OC1O[C@H](CO)[C@@H](O)[C@H](O)[C@H]1O
- (indol-3-yl)acetyl-L-aspartate (MNXM8730; chebi:133482), C14H12N2O5, charge -2, SMILES O=C([O-])C[C@H](NC(=O)CC1=CNC2=CC=CC=C12)C(=O)[O-]
EC numbers: 2.4.1

The same reaction in each source database:
- MetaCyc RXN-9074: (indol-3-yl)acetyl-L-aspartate + a glucosylated D-glucose acceptor => N-beta-D-glucosyl-(indol-3-yl)acetyl-L-aspartate + a non glucosylated D-glucose acceptor
